Regulon: LiuR regulon
Species: Comamonas testosteroni KF-1
Database: RegPrecise 3
Biological process: Branched-chain amino acid degradation
Regulator family: MerR
Regulator locus tag: CtesDRAFT_4404
Regulog: LiuR - Comamonadaceae
Regulator type: Transcription factor
Regulation mode: repressor
Size: 15 genes in 5 operons
Method: comparative genomics reconstruction; positions are relative to the first gene's start codon

Regulated operons:
Operon paaI-liuA-cah-aceK-ivdA-CtesDRAFT_4410-CtesDRAFT_4411-CtesDRAFT_4412-ivdC
  Sites: ATTGACGTTTACGTAAAC at -50 (score 6.6); GTTTACGTAAACGTCAAT at -44 (score 5.3)
  paaI (CtesDRAFT_4405): Phenylacetic acid degradation protein paaI
  liuA (CtesDRAFT_4406): Isovaleryl-CoA dehydrogenase (EC 1.3.99.10); Acyl-CoA dehydrogenase, short-chain specific (EC 1.3.99.2)
  cah (CtesDRAFT_4407): Carbonic anhydrase (EC 4.2.1.1)
  aceK (CtesDRAFT_4408): Isocitrate dehydrogenase phosphatase (EC 2.7.11.5)/kinase (EC 3.1.3.-)
  ivdA (CtesDRAFT_4409): Acetyl-CoA C-acyltransferase (EC 2.3.1.16)
  CtesDRAFT_4410: hypothetical protein
  CtesDRAFT_4411: pyridoxamine 5'-phosphate oxidase-related, FMN-binding
  CtesDRAFT_4412: Dehydrogenases with different specificities (related to short-chain alcohol dehydrogenases)
  ivdC (CtesDRAFT_4413): Isovaleryl-CoA dehydrogenase (EC 1.3.99.10); Acyl-CoA dehydrogenase, short-chain specific (EC 1.3.99.2)
Operon liuR
  Sites: ATTGACGTTAACGTAAAC at -74 (score 6.6); GTTAACGTAAACGTCAGT at -68 (score 5)
  liuR (CtesDRAFT_4404): Predicted transcriptional regulator LiuR of leucine degradation pathway, MerR family
Operon etfB-etfA-livK
  Site: GTTTACGTAAACGTCAAT at -44 (score 5.3)
  etfB (CtesDRAFT_0547): Electron transfer flavoprotein, beta subunit
  etfA (CtesDRAFT_0548): Electron transfer flavoprotein, alpha subunit
  livK (CtesDRAFT_0549): Branched-chain amino acid ABC transport system, periplasmic binding component
Operon acdH
  Sites: CATTCCGTTTACGTAAAC at -172 (score 5.1); GTTTACGTAAACGTCAAA at -166 (score 5.1)
  acdH (CtesDRAFT_1104): Acyl-CoA dehydrogenase (EC 1.3.99.3)
Operon paaH
  Sites: ATTGACGTTTACGTCAAC at -48 (score 6.4); GTTTACGTCAACGTCAAT at -42 (score 5.1)
  paaH (CtesDRAFT_5453): 3-hydroxyacyl-CoA dehydrogenase
